Glycosphingolipid biosynthesis - ganglio series in Staphylococcus aureus
Subsystem of Staphylococcus aureus N315 (BioModels MODEL2007150001), a genome-scale metabolic model of Staphylococcus aureus. It holds 1 reaction.
The model assigns no subsystems; reactions are grouped by the KEGG pathway of their KEGG reaction, so a group may be only a fragment of its pathway.

- GM2 + H2O <-> GM3 + N-Acetyl-D-galactosamine in the cytosol. N-Acetyl-D-galactosaminyl-(N-acetylneuraminyl)-D-galactosyl-D- (EC 3.2.1.52), no gene assigned.